Organism: Mus musculus
Assembly: Heterodimer

Components:
Gsk3b (Glycogen synthase kinase-3 beta, UniProt Q9WV60), 1 copy
Peg12 (UniProt Q9WVA7), 1 copy

Evidence: biological system reconstruction evidence based on homology evidence used in manual assertion (ECO:0005610)

Complex: Nuclear export complex Frat3-Gsk3b
Complex Portal accession: CPX-464

Role in beta-catenin destruction complex disassembly. Gsk3b-Frat3 cannot bind to Axin and thus Gsk3b is inhibited from participating in the Axin-dependent phosphorylation of Ctnnb1. Initially forms a quaternary Frat3-Dvl-Gsk3b-AXIN complex which dissociates, with Gsk3b maintaining its association with Frat3. Gsk3b-Frat3 then translocates from the nucleus to the cytoplasm. The binding of Frat3 does not inhibit Gsk3b from phosphorylating glycogen synthase.

Properties: Frat3 forms two alpha-helices, which bind to the C-terminal lobe of the kinase domain adjacent to, but not obstructing, the substrate access channel. Frat3 competes with AXIN for binding to GSK3.

Gene Ontology: nucleus (GO:0005634); cytoplasm (GO:0005737); regulation of protein export from nucleus (GO:0046825); canonical Wnt signaling pathway (GO:0060070)